MNXR153283: carboxyspermidine synthase

Reaction: putrescine (MNXM118) + L-aspartate 4-semialdehyde (MNXM361) + NADPH (MNXM738702) = H(+) (MNXM1) + NADP(+) (MNXM5) + carboxyspermidine (MNXM741439) + H2O (WATER)
Mass and charge balanced.
EC numbers: 1.5.1.-; 1.5.1.43 (carboxynorspermidine synthase)

The same reaction in each source database:
- MetaCyc RXN-11566 (carboxyspermidine synthase): carboxyspermidine + H2O + NADP+ <= L-aspartate 4-semialdehyde + putrescine + NADPH + H+
- ModelSEED rxn15947 (carboxyspermidine:NADP+ oxidoreductase; R09079; carboxyspermidine dehydrogenase; carboxyspermidine synthase): NADPH + H+ + Putrescine + L-Aspartate4-semialdehyde = H2O + NADP + Carboxyspermidine
